EC 4.2.3.106: (E)-beta-ocimene synthase

Other names: beta-ocimene synthase
Class: Lyases (EC 4.-.-.-) > Carbon-oxygen lyases (EC 4.2.-.-) > Acting on phosphates (EC 4.2.3.-)
Reaction catalysed:
- (2E)-geranyl diphosphate = (E)-beta-ocimene + diphosphate
Rhea reactions: (2E)-geranyl diphosphate = (E)-beta-ocimene + diphosphate (RHEA:32691)
Comments:
- Widely distributed in plants, which release beta-ocimene when attacked by herbivorous insects.
Cofactors recorded on its proteins: Mg(2+) (20), Mn(2+) (17), K(+) (1)
Pathways recorded on its proteins:
- Secondary metabolite biosynthesis; terpenoid biosynthesis (16)
- Terpene metabolism; oleoresin biosynthesis (1)
- Sesquiterpene biosynthesis (1)

Swiss-Prot proteins (22 in 17 organisms):
- Antirrhinum majus (Garden snapdragon): 0e23 (Q84NC8)
- Arabidopsis thaliana (Mouse-ear cress): TPS03 (A4FVP2), TPS10 (Q9ZUH4)
- Cannabis sativa (Hemp) (Marijuana): TPS6FN (A0A1V0QSH1)
- Coffea arabica (Arabian coffee): TPS2 (R4YXW8), TPS3 (R4YZC3)
- Dictyostelium discoideum (Social amoeba): TPS1 (Q55E23), TPS3 (Q86II4)
- Litsea cubeba (Aromatic litsea) (Laurus cubeba): TPS1 (G0Y7D1)
- Lotus japonicus (Lotus corniculatus var. japonicus): EBOS (Q672F7)
- Matricaria chamomilla var. recutita (German chamomile) (Chamomilla recutita): I6RE61
- Medicago truncatula (Barrel medic) (Medicago tribuloides): TPS4 (Q5UB07)
- Melampsora larici-populina (strain 98AG31 / pathotype 3-4-7) (Poplar leaf rust fungus): ILTPS1 (A0A858E4Y8)
- Melampsora lini (Rust fungus) (Xyloma lini): ILTPS2 (A0A858EAD5)
- Nicotiana suaveolens (Australian tobacco): CIN (A5Y5L5)
- Origanum vulgare (Wild marjoram): TPS7 (E2E2N3)
- Picea engelmannii x Picea glauca (Hybrid white spruce): TPS-Far/Oci (F2XF99)
- Psilocybe cubensis (Psychedelic mushroom) (Stropharia cubensis): cubC (A0A8H7XP09)
- Solanum habrochaites (Wild tomato) (Lycopersicon hirsutum): TPS12 (G8H5M8), TPS17 (G8H5N0)
- Solanum lycopersicum (Tomato) (Lycopersicon esculentum): TPS12 (D5KXD2), TPS17 (G5CV52)
